Kinetic measurements of one enzymatic reaction
Baliospermum montanum: (S)-hydroxynitrile lyase (EC 4.1.2.47), bmhnl (D1MX73). Source: S-selective hydroxynitrile lyase from a plant Baliospermum montanum: molecular characterization of recombinant enzyme (PMID 21352863).
  - forward direction; tissue leaf; rate law Michaelis-Menten; recombinant; pH 4, 25 °C; kcat 12.1 s^-1, Vmax 0.0004117 mol s^-1 g^-1, kcat/Km(3,5-Dimethoxybenzaldehyde) 1100 M^-1 s^-1, Km(3,5-Dimethoxybenzaldehyde) 0.0111 M

Reaction: Cyanide + 3,5-Dimethoxybenzaldehyde <-> (2S)-Hydroxy-(3,5-dimethoxyphenyl)acetonitrile (SABIO-RK)